Reaction: PMF (MNXM01) [side 1] + Methionyl-Glycyl-Arginine (MNXM744796) [side 1] = PMF (MNXM01) [side 2] + Methionyl-Glycyl-Arginine (MNXM744796) [side 2]
Mass and charge balanced. Transport between compartments.
Compounds:
- PMF (MNXM01; mnx:PMF), H, charge 1, SMILES [H+]
- Methionyl-Glycyl-Arginine (MNXM744796; biggM:metglyarg), C13H27N6O4S, charge 1, SMILES CSCC[C@@H](N)C(=O)NCC(=O)N[C@H](CCCNC(N)=[NH2+])C(=O)O

The same reaction in each source database:
- BiGG: H+ [cytosol] + Methionyl-Glycyl-Arginine [cytosol] = H+ [extracellular] + Methionyl-Glycyl-Arginine [extracellular]
- VMH: h [extracellular] + Methionyl-Glycyl-Arginine [extracellular] => h [cytosol] + Methionyl-Glycyl-Arginine [cytosol]

Names: Transport of MetGlyArg, Extracellular

Source identifiers: BiGG METGLYARGt, VMH METGLYARGt
MetaNetX MNXR159596
